Organism: Homo sapiens

Regulation collected from pathway and interaction resources:
- OPRM1 (Mu-type opioid receptor) acts on [this gene product] [Cellinker, HINT, IntAct, Lit-BM-17; PMID 23840749, 28298427]
- [this gene product] ([this gene product]) acts on [this gene product] [Baccin2019; PMID 12126230]
- CTNNB1 (Catenin beta-1) represses transcription of [this gene product] [TFactS; PMID 16132617]

Intercellular roles and location: adhesion, cell adhesion, cell surface, cell surface ligand, gap junction, plasma membrane, transmembrane

Target: GJA4
Identifier: P35212
Protein name: Gap junction alpha-4 protein